Pathway figure: A Trans-omics Mathematical Analysis Reveals Novel Functions of the Ornithine Metabolic Pathway in Cancer Stem Cells
Paper: A Trans-omics Mathematical Analysis Reveals Novel Functions of the Ornithine Metabolic Pathway in Cancer Stem Cells. Jun Koseki, et al. Sci Rep. 2016;6:20726. PMC4749963, F2
Text mining of the figure suggests these Homo sapiens genes: SRM, SMS, ODC1, SAT2, SAT1

Caption: ODC, ornithine decarboxylase; SAT2, spermine N1-acetyltransferase 2; SMS, spermine synthase.
